FGF effects in breast cancer cells
The impact of poor metabolic health on aggressive breast cancer: adipose tissue and tumor metabolism. Barbara Mensah Sankofi, et al. Front Endocrinol (Lausanne). 2023;14(Pt 2):1217875. PMC10548218, F1

Summary of FGF effects in breast cancer cells. The Fibroblast Growth Factor (FGF) ligands are produced by a variety of cells including adipocytes, cancer associated fibroblasts (CAFs), and breast cancer cells. FGFs bind to FGF receptors, inducing receptor dimerization and transphosphorylation of its intracellular kinase domain. The FGFR signaling network activates downstream signal transduction pathways such as the RAS/MAPK pathway, PI3K/AKT pathway, PLCγ pathway, and JAK/STAT pathways. The downstream effects of these pathways include an increase in cell proliferation, migration, angiogenesis, and survival. Downstream-activated effector molecules of FGFR signaling can also activate the estrogen receptor in a ligand-independent manner which is implicated in endocrine therapy resistance.

Automatic matches of the figure's words to Homo sapiens gene names (unchecked): FGF1, FGF9, FGF2, FGF7, FGF10, GRB2, FRS2
